EPHX1: innate immunity interactions
Curated in InnateDB. Organism: Homo sapiens.

- EPHX1 interacts with CEBPA (physical association; EPHX1 dna). electrophoretic mobility supershift assay, hepatocyte, hepatoma cell line, PMID 15150264
- NFYA interacts with EPHX1 (physical association; EPHX1 dna). unspecified method, PMID 15150264; electrophoretic mobility supershift assay, hepatocyte, hepatoma cell line, PMID 15150264
- RNF2 interacts with EPHX1 (physical association). anti bait coimmunoprecipitation, epithelial cell, prostate gland, PMID 24457600; affinity chromatography technology, PMID 24457600